Compound: Poly(G)
KEGG compound C01445

## Properties
  Formula: C20H25N10O12P(C10H12N5O7P)n

## Cross-references
  PubChem: 4623
  ChEBI: 8290
